ST3GAL5 (Homo sapiens): relations recorded in HumanCyc
Pathway Commons derived these pairs by rule from the database's reactions. Any PMIDs belong to those reactions, and may not test the pair.

ST3GAL5 catalyses a step that follows the step catalysed by CMAS [PMID 3064817, 9822625, 16934889].
ST3GAL5 catalyses a step that precedes the step catalysed by CMPK1 [PMID 3064817, 9822625, 11912132, 16934889]; CMPK2 [PMID 3064817, 9822625, 16934889].